MNXR164696: reaction in the MetaNetX namespace

Reaction: 3-amino-5-hydroxybenzoyl-[streptovaricin PKS] + malonyl-CoA + 2 (S)-methylmalonyl-CoA + 4 H(+) + NADPH = a tetraketide-[streptovaricin PKS] + 3 CO2 + NADP(+) + 3 CoA
Mass and charge balanced.
EC numbers: 2.3.1

The same reaction in each source database:
- MetaCyc RXN-20269: 3-amino-5-hydroxybenzoyl-[streptovaricin PKS] + 2 (S)-methylmalonyl-CoA + malonyl-CoA + NADPH + 4 H+ => a tetraketide-[streptovaricin PKS] + 3 coenzyme A + NADP+ + 3 CO2
